Adenosylcobalamin biosynthesis in Chlorobaculum tepidum (strain ATCC 49652 / DSM 12025 / NBRC 103806 / TLS) (Chlorobium tepidum)

Class: Cofactor biosynthesis

Member: Cobalamin biosynthesis protein CobD, gene cobD (CT0940), UniProt Q8KDV4
  Location: Cell membrane; Multi-pass membrane protein
  Function: Converts cobyric acid to cobinamide by the addition of aminopropanol on the F carboxylic group.
  Evidence for the pathway: by sequence model
Member: Cobyric acid synthase, gene cobQ (CT0938), UniProt Q8KDV6
  Function: Catalyzes amidations at positions B, D, E, and G on adenosylcobyrinic A,C-diamide. NH(2) groups are provided by glutamine, and one molecule of ATP is hydrogenolyzed for each amidation.
  Evidence for the pathway: by sequence model

Sub-pathway: adenosylcobalamin from cob(II)yrinate a,c-diamide
Step 7 of 7: Adenosylcobinamide-GDP ribazoletransferase, gene cobS (CT0948), UniProt Q8KDU6, EC 2.7.8.26
  alpha-ribazole + adenosylcob(III)inamide-GDP = adenosylcob(III)alamin + GMP + H(+) [RHEA:16049]
  alpha-ribazole 5'-phosphate + adenosylcob(III)inamide-GDP = adenosylcob(III)alamin 5'-phosphate + GMP + H(+) [RHEA:23560]
  Cofactors: Mg(2+)
  Location: Cell inner membrane; Multi-pass membrane protein
  Evidence for the pathway: by sequence model
